CTSA (Homo sapiens): relations recorded in Recon X
The pairs below are inferred automatically from reactions and complexes. Any citations are for those, not for the pair itself.

CTSA catalyses a step that follows the step catalysed by GALNS [PMID 39554, 1755850, 1794986, 1953646, 2111707, 3143362 and 6 more]; HEXA [PMID 39554, 1755850, 1794986, 1953646, 2111707, 3143362 and 10 more]; HEXB [PMID 39554, 1755850, 1794986, 1953646, 2111707, 3143362 and 10 more]; NEU1 [PMID 39554, 1755850, 1794986, 1953646, 2111707, 3143362 and 6 more].
CTSA catalyses a step that precedes the step catalysed by GALC [PMID 39554, 1755850, 1794986, 1953646, 2111707, 3143362 and 7 more]; GBA1 [PMID 39554, 1755850, 1794986, 1953646, 2111707, 3143362 and 8 more]; HEXA [PMID 39554, 1755850, 1794986, 1953646, 2111707, 3143362 and 10 more]; HEXB [PMID 39554, 1755850, 1794986, 1953646, 2111707, 3143362 and 10 more].
CTSA controls consumption of lactose [PMID 39554, 1755850, 1794986, 1953646, 2111707, 3143362 and 6 more].
CTSA controls production of D-galactopyranose [PMID 39554, 1755850, 1794986, 1953646, 2111707, 3143362 and 6 more]; D-glucopyranose [PMID 39554, 1755850, 1794986, 1953646, 2111707, 3143362 and 6 more]; D-glucosyl-N-acylsphingosine [PMID 39554, 1755850, 1794986, 1953646, 2111707, 3143362 and 6 more].
CTSA is in a complex with GLB1 [PMID 8910459].